Organism: Schizosaccharomyces pombe
Source: Gene Ontology annotations (PomBase)

Repressed targets (2):
- gld1 (SPAC13F5.03c), glycerol dehydrogenase Gld1: target of negative regulation of transcription by RNA polymerase II, mutant phenotype, during or as part of cellular response to glucose stimulus, PMID 20396879
- ght5 (SPCC1235.14), plasma membrane high-affinity glucose/fructose:proton symporter Ght5: target of negative regulation of transcription by RNA polymerase II, mutant phenotype, during or as part of cellular response to glucose stimulus, PMID 25411338

Targets with no stated sign (7):
- dop1 (SPAPB21F2.02), family protein DOPEY: target of RNA polymerase II cis-regulatory region sequence-specific DNA binding, high-throughput direct assay, PMID 40015273
- mug146 (SPCC1235.12c), protein mug46: target of RNA polymerase II cis-regulatory region sequence-specific DNA binding, high-throughput direct assay, PMID 40015273
- ght6 (SPCC1235.13), plasma membrane glucose/fructose:proton symporter Ght6: target of RNA polymerase II cis-regulatory region sequence-specific DNA binding, high-throughput direct assay, PMID 40015273
- SPOM_SPCC191.10 (SPCC191.10), uncharacterized protein: target of RNA polymerase II cis-regulatory region sequence-specific DNA binding, high-throughput direct assay, PMID 40015273
- cgs2 (SPCC285.09c), dual-specifity cAMP/cGMP phosphodiesterase Cgs2: target of RNA polymerase II cis-regulatory region sequence-specific DNA binding, high-throughput direct assay, PMID 40015273
- SPOM_SPNCRNA.1223 (SPNCRNA.1223), ncRNA: target of RNA polymerase II cis-regulatory region sequence-specific DNA binding, high-throughput direct assay, PMID 40015273
- prl47 (SPNCRNA.47), ncRNA: target of RNA polymerase II cis-regulatory region sequence-specific DNA binding, high-throughput direct assay, PMID 40015273

Regulon: scr1 regulon
Regulator gene: SPBC1D7.02c, DNA-binding transcription repressor, glucose sensing, Scr1
